Class: enzyme

Ligands:
BAY-069 (inhibitor, inhibition; pIC50 7.5; human; PMID 36261130)

Target: branched chain amino acid transaminase 1
Family: Branched-chain-amino-acid transaminase
Genes: human BCAT1; mouse Bcat1; rat Bcat1